Immunostimulants for shrimp aquaculture: paving pathway towards shrimp sustainability
Immunostimulants for shrimp aquaculture: paving pathway towards shrimp sustainability. Santosh Kumar, et al. Environ Sci Pollut Res Int. 2022 Jan 13 ;30(10):25325-25343. PMC8755978, F8

Mechanism of immunostimulation within shrimp body: the PAMP located on immunostimulants (IM) is recognized by PRP located on the hemocyte. This pattern recognition between IM and hemocyte activates the cascade of cellular signals that brings the shrimp’s body into a state of elevated immune response. When a pathogen enters shrimp’s body in such a state of aggravated immune response, then the PAMP of pathogen gets recognized by PRP of hemocyte, to cause phagocytosis, encapsulation, melanization, and nodule formation of the pathogen. All these immunological responses altogether eventually kill and decompose the pathogen
